Other reactions (part 30 of 36)

ModelSEED model template for human. Each reaction is followed by the functional roles that bring it into a model.

NAD + 3-Hydroxy-L-1-pyrroline-5-carboxylate => NADH + L-erythro-4-Hydroxyglutamate (rxn30703; gapfilling)
2 NADH + Malonyl-CoA + strcoa <=> 2 NAD + CoA + CO2 + Icosanoyl-CoA (rxn30704; gapfilling)
2 NADPH + Malonyl-CoA + strcoa <=> 2 NADP + CoA + CO2 + Icosanoyl-CoA (rxn30705; gapfilling)
CO2 + Indoleglycerol phosphate => 1-(2-carboxyphenylamino)-1-deoxyribulose 5-phosphate (rxn30707; gapfilling)
NAD + IMP => NADH + XMP (rxn30709; gapfilling)
H2O + IMP => FAICAR (rxn30710; gapfilling)
O2 + 2 Indoleacetaldehyde => H2O2 + 2 Indoleacetate (rxn30711; gapfilling)
H2O + Inosine => HYXN + Ribose (rxn30713; gapfilling)
NAD + Isopentenyldiphosphate => NADH + 1-Hydroxy-2-methyl-2-butenyl 4-diphosphate (rxn30714; gapfilling)
NADP + Isopentenyldiphosphate => NADPH + 1-Hydroxy-2-methyl-2-butenyl 4-diphosphate (rxn30715; gapfilling)
H2O + 3-Deoxy-D-manno-octulosonate8-phosphate => Phosphate + KDO (rxn30717; gapfilling)
H2O + Phosphoenolpyruvate + D-Arabinose5-phosphate => Phosphate + 3-Deoxy-D-manno-octulosonate8-phosphate (rxn30718; gapfilling)
H2O + 3-Ketolactose => beta-D-Glucose + 3-Keto-beta-D-galactose (rxn30719; gapfilling)
O2 + 2 L-Ascorbate <=> 2 Dehydroascorbate (rxn30720; gapfilling)
Dehydroascorbate => H2O2 + L-Ascorbate (rxn30721; gapfilling)
H2O + O2 + L-Aspartate => NH3 + H2O2 + Oxaloacetate (rxn30722; gapfilling)
4 Semidione => O2 + 4 Catechol (rxn30723; gapfilling)
NAD + L-Lactaldehyde => NADH + L-Lactate (rxn30724; gapfilling)
O2 + Phosphate + 4 H+ + 6-7-Dimethyl-8--1-D-ribityllumazine => 4--1-D-Ribitylamino-5-aminouracil + 3-4-dihydroxy-2-butanone4-phosphate (rxn30727; gapfilling)
Acetyl-CoA + Glyoxalate => CoA + L-Malate (rxn30728; gapfilling)
H2O + Amylose <=> alpha-D-Glucose (rxn30729; gapfilling)
H2O + L-Methionine => NH3 + 2-Oxobutyrate + MTTL (rxn30731; gapfilling)
H2O + Methacrylyl-CoA => 3-Hydroxyisobutyryl-CoA (rxn30732; gapfilling)
H2O + 3-Methylglutaconyl-CoA => HMG-CoA (rxn30733; gapfilling)
H2O + 5-Methylthioadenosine => Adenine + 5-Methylthio-D-ribose (rxn30734; gapfilling)
O2 + L-Inositol => Glucuronate (rxn30735; gapfilling)
N-Carbamoylputrescine => CO2 + NH3 + Putrescine (rxn30736; gapfilling)
H2O + Nicotinamide => NH3 + Niacin (rxn30738; gapfilling)
NAD + Nitrite => NADH + Nitrate (rxn30739; gapfilling)
H2O + Nicotinamide ribonucleotide => H+ + ribose-5-phosphate + Nicotinamide (rxn30740; gapfilling)
H2O + Succinylbenzoate => (1S,6R)-2-succinyl-6-hydroxy-2,4-cyclohexadiene-1-carboxylate (rxn30741; gapfilling)
CO2 + Phosphoenolpyruvate => Phosphate + Oxaloacetate (rxn30745; gapfilling)
ATP + 3-Phosphoglycerate => ADP + H+ + DPG (rxn30746; gapfilling)
H2O + O2 + Pyridoxamine phosphate => NH3 + Pyridoxal phosphate + H2O2 (rxn30747; gapfilling)
H2O + O2 + N1-Acetylspermine => H2O2 + N1-Acetylspermidine + 3-Aminopropanal (rxn30748; gapfilling)
O2 + ProtoporphyrinogenIX <=> Protoporphyrin (rxn30750; gapfilling)
H2O + L-Glutamine + PRPP => PPi + L-Glutamate + 5-Phosphoribosylamine (rxn30751; gapfilling)
H2O + Pseudouridine 5'-phosphate => Uracil + ribose-5-phosphate (rxn30752; gapfilling)
Phosphate + Quinolinate => Glycerone-phosphate + Iminoaspartate (rxn30754; gapfilling)
Phosphate + H2O2 + Quinolinate => O2 + L-Aspartate + Glycerone-phosphate (rxn30755; gapfilling)
CPD-84 => methylthioribulose-1-phosphate (rxn30756; gapfilling)
NAD + 1-Octanal => NADH + octanoate (rxn30757; gapfilling)
Vinyl cyanide => NH3 + Acrylate (rxn30758; gapfilling)
H2O + 3-cyanopyridine => Nicotinamide (rxn30762; gapfilling)
H2O + Crotonyl-CoA => (R)-3-Hydroxybutanoyl-CoA (rxn30763; gapfilling)
H2O + H+ + 2,5-Diamino-6-(5'-phosphoribosylamino)-4-pyrimidineone => NH3 + 5-Amino-6--5-phosphoribosylaminouracil (rxn30764; gapfilling)
ATP + Ribose => ADP + H+ + ribose-5-phosphate (rxn30765; gapfilling)
CO2 + D-Ribulose 1,5-bisphosphate => 2 3-Phosphoglycerate (rxn30767; gapfilling)
D-Ribulose5-phosphate <=> L-Xylulose 5-phosphate (rxn30768; gapfilling)
NADPH + O2 + Palmitate => NADP + 16-Hydroxypalmitate (rxn30769; gapfilling)
NADPH + O2 + 16-Hydroxypalmitate => NADP + 10,16-Dihydroxyhexadecanoic acid (rxn30770; gapfilling)
2 NADPH + O2 + Oleate => 2 NADP + 18-Hydroxyoleate (rxn30771; gapfilling)
NADPH + O2 + 18-Hydroxyoleate => NADP + 9,10-Epoxy-18-hydroxystearate (rxn30772; gapfilling)
H2O + 9,10-Epoxy-18-hydroxystearate => 9,10,18-Trihydroxystearate (rxn30773; gapfilling)
NADPH + O2 + Ferulate => NADP + 5-Hydroxyferulate (rxn30775; gapfilling)
Nitrite + 6 Reduced-ferredoxins => NH3 + 6 Oxidized-ferredoxins (rxn30778; gapfilling)
3-Hexenol => 2 H+ + 3-Hexenal (rxn30783; gapfilling)
NADPH + O2 + L-Tryptophan => NADP + CO2 + 3-Indoleacetaldoxime (rxn30786; gapfilling)
H2O + 3-Indoleacetonitrile => 3-Indoleacetaldoxime (rxn30787; gapfilling)
3-Indoleacetonitrile => NH3 + Indoleacetate (rxn30788; gapfilling)
indol + DL-Glyceryl 1-phosphate => 2 H+ + Indoleglycerol phosphate (rxn30790; gapfilling)
H2O + Sucrose => D-Fructose + alpha-D-Glucose (rxn30792; gapfilling)
H2O + 2 Amylose <=> alpha-Maltose (rxn30797; gapfilling)
Benzoyl-CoA => CoA + Benzoate (rxn30800; gapfilling)
NADPH + O2 + Benzoate => NADP + SALC (rxn30801; gapfilling)
Benzoyl-CoA => 2-hydroxybenzoyl-CoA (rxn30802; gapfilling)
2-hydroxybenzoyl-CoA => CoA + SALC (rxn30803; gapfilling)
NADP + 18-Oxooleate => NADPH + Octadec-9-ene-1,18-dioic-acid (rxn30804; gapfilling)
H2O + alpha-Maltose => 2 alpha-D-Glucose (rxn30805; gapfilling)
Acetyl-CoA + 4-methylthio 2-oxobutyrate => CoA + 2-(2'-Methylthio)ethylmalate (rxn30806; gapfilling)
H2O + IAA-Ala => L-Alanine + Indoleacetate (rxn30811; gapfilling)
H2O + IAA-Leu => L-Leucine + Indoleacetate (rxn30812; gapfilling)
H2O + IAA-Asp => L-Aspartate + Indoleacetate (rxn30813; gapfilling)
H2O + IAA-Glu => L-Glutamate + Indoleacetate (rxn30814; gapfilling)
H2O + IAA-Gln => L-Glutamine + Indoleacetate (rxn30815; gapfilling)
2 Ascorbate radical => H2O2 + 2 L-Ascorbate (rxn30819; gapfilling)
O2 + L-Ascorbate <=> Ascorbate radical (rxn30820; gapfilling)
NADPH + O2 + Campest-4-en-3-one => NADP + 22alpha-Hydroxy-campest-4-en-3-one (rxn30825; gapfilling)
Isopentenyl-ADP => Phosphate + Isopentenyl-AMP (rxn30833; gapfilling)
Isopentenyl-AMP => Phosphate + Indolepyruvate (rxn30835; gapfilling)
Indolepyruvate => N6-Dimethylallyladenine + Ribose (rxn30837; gapfilling)
NADPH + O2 + L-Phenylalanine => NADP + CO2 + (Z)-Phenylacetaldehyde oxime (rxn30843; gapfilling)
H2O + FAD + N6-Dimethylallyladenine => Adenine + FADH2 + 3-Methylbut-2-enal (rxn30844; gapfilling)
FAD + Indolepyruvate => Adenosine + FADH2 + 3-Methylbut-2-enal (rxn30845; gapfilling)
NADPH + O2 + 13(1)-Hydroxy-Mg-protoporphyrin IX 13-monomethyl ester <=> NADP + 13(1)-Oxo-Mg-protoporphyrin IX 13-monomethyl ester (rxn30854; gapfilling)
GDP + H+ + CPD-5163 => GDP-mannose + CPD-5162 (rxn30856; gapfilling)
CPD-166 + CPD-5170 <=> Oligosaccharide-PP-Dol + DOLICHOLP (rxn30857; gapfilling)
NADP + UDP-L-rhamnose => NADPH + UDP-glucose (rxn30858; gapfilling)
H2O + Phosphocholine => Phosphate + Choline (rxn30859; gapfilling)
H2O + Nicotinamide ribonucleotide => Phosphate + N-Ribosylnicotinamide (rxn30860; gapfilling)
NADPH + O2 + alpha-Carotene => NADP + Zeinoxanthin (rxn30861; gapfilling)
NADPH + O2 + Zeinoxanthin => NADP + Lutein (rxn30862; gapfilling)
9-mercaptodesthiobiotin => S + Dethiobiotin (rxn30863; gapfilling)
O2 + 2-Oxoglutarate + Resivit <=> CO2 + Succinate + IdB 1027 (rxn30864; gapfilling)
H2O + O2 + 1,3-Propanediamine => NH3 + H2O2 + 3-Aminopropanal (rxn30867; gapfilling)
NAD + 3-Aminopropanal => NADH + beta-Alanine (rxn30868; gapfilling)
NADP + 3-Aminopropanal => NADPH + beta-Alanine (rxn30869; gapfilling)
H2O + Acrylyl-CoA => 3-Hydroxypropanoyl-CoA (rxn30870; gapfilling)
3-Hydroxypropanoyl-CoA => CoA + Hydracrylic acid (rxn30871; gapfilling)
H2O + H+ + 1-Pyrroline => 4-Aminobutanal (rxn30873; gapfilling)
H2O + 1-(3-aminopropyl)-pyrrolinium => 1-(3-aminopropyl)-4-aminobutanal (rxn30874; gapfilling)
H2O + Cys-Gly => Glycine + L-Cysteine (rxn30878; gapfilling)
O2 + 2-Oxoglutarate + DIBOA => CO2 + Succinate + TRIBOA (rxn30879; gapfilling)
FAD + DL-Glyceryl 1-phosphate <=> Glycerone-phosphate + FADH2 (rxn30880; gapfilling)
H+ + Dihydrolipoate + ribose-1-arsenate <=> Lipoate + Arsenite + Ribose (rxn30882; gapfilling)
H2O + (2R)-4-hydroxy-7-methoxy-3-oxo-3,4-dihydro-2H-1,4-benzoxazin-2-yl beta-D-glucopyranoside => beta-D-Glucose + DIMBOA (rxn30884; gapfilling)
H2O + Inositol 1,2,4,5,6-pentakisphosphate => Phosphate + 1D-myo-inositol (1,2,5,6) tetrakisphosphate (rxn30888; gapfilling)
H2O + 1D-myo-inositol (1,2,5,6) tetrakisphosphate => Phosphate + 1D-myo-inositol (1,2,6) trisphosphate (rxn30889; gapfilling)
H2O + 1D-myo-inositol (1,2,6) trisphosphate => Phosphate + 1D-myo-inositol (1,2) biphosphate (rxn30890; gapfilling)
H2O + 1D-myo-inositol (1,2) biphosphate => Phosphate + 1D-myo-inositol (2) monophosphate (rxn30891; gapfilling)
H2O + 1D-myo-inositol (1,2,3,6) tetrakisphosphate => Phosphate + 1D-myo-inositol (1,2,3) trisphosphate (rxn30893; gapfilling)
H2O + 1D-myo-inositol (1,2,3,6) tetrakisphosphate => Phosphate + 1D-myo-inositol (1,2,6) trisphosphate (rxn30894; gapfilling)
H2O + 1D-myo-inositol (1,2,3) trisphosphate => Phosphate + 1D-myo-inositol (1,2) biphosphate (rxn30895; gapfilling)
H2O + 1D-myo-inositol (1,2) biphosphate => Phosphate + Inositol 1-phosphate (rxn30896; gapfilling)
H2O + Inositol 1-phosphate => Phosphate + L-Inositol (rxn30897; gapfilling)
H2O + 1D-myo-inositol (2) monophosphate => Phosphate + L-Inositol (rxn30898; gapfilling)
H2O + 1D-myo-inositol (1,2,3,4) tetrakisphosphate => Phosphate + 1D-myo-inositol (1,2,3) trisphosphate (rxn30900; gapfilling)
H2O + 1D-myo-inositol (1,2,3,4) tetrakisphosphate => Phosphate + 1D-myo-inositol (2,3,4) trisphosphate (rxn30901; gapfilling)
H2O + 1D-myo-inositol (2,3,4) trisphosphate => Phosphate + 1D-myo-inositol (2,4) bisphosphate (rxn30902; gapfilling)
H2O + 1D-myo-inositol (2,4) bisphosphate => Phosphate + 1D-myo-inositol (2) monophosphate (rxn30903; gapfilling)
H2O + IMP => Phosphate + Inosine (rxn30907; gapfilling)
H2O + GMP => Phosphate + Guanosine (rxn30908; gapfilling)
NAD + HYXN => NADH + XAN (rxn30919; gapfilling)
NADPH + O2 + Cholesterol => NADP + 22beta-Hydroxycholesterol (rxn30931; gapfilling)
NADPH + O2 + delta5-Avenasterol => NADP + (22alpha)-hydroxy-isofucosterol (rxn30933; gapfilling)
O2 + Benzaldehyde => H2O2 + Benzoate (rxn30942; gapfilling)
O2 + Heptanal => H2O2 + HPA (rxn30947; gapfilling)
PPi + CPD-8111 => GTP (rxn30955; gapfilling)
2 H2S + CPD-8111 => Molybdopterin (rxn30956; gapfilling)
H2O + AMP + Molybdoenzyme molybdenum cofactor => H+ + Molybdate + Adenylated molybdopterin (rxn30957; gapfilling)
L-Cysteine + Molybdoenzyme molybdenum cofactor <=> L-Alanine + MoOS(OH)Dtpp-mP (rxn30958; gapfilling)
dichlorocarbene <=> 2 Cl- + CO (rxn30962; gapfilling)
dichlorocarbene <=> Formate + 2 Cl- (rxn30963; gapfilling)
H2O + N-Ribosylnicotinamide => H+ + Nicotinamide + Ribose (rxn30964; gapfilling)
Nicotinate ribonucleotide => ribose-5-phosphate + Niacin (rxn30965; gapfilling)
H2O + Ox-Thioredoxin + Protein-L-methionine <=> trdrd + Protein-L-Methionine-S-Oxides (rxn30966; gapfilling)
H2O + L-Methionine + Ox-Thioredoxin <=> trdrd + L-Methionine Sulfoxide (rxn30967; gapfilling)
Purine => 8-hydroxypurine (rxn30970; gapfilling)
H2O + E-Phenylitaconyl-CoA => (Hydroxymethylphenyl)succinyl-CoA (rxn30972; gapfilling)
2 NAD + 2 H+ + 4 e- <=> 2 NADH (rxn30973; gapfilling)
GTP => Phosphate + GDP (rxn30975; gapfilling)
ADPribose => AMP + ribose-5-phosphate (rxn30976; gapfilling)
O2 + CoproporphyrinogenIII <=> 2 CO2 + ProtoporphyrinogenIX (rxn30977; gapfilling)
ATP + H+ + L-Cysteine + Uridine <=> PPi + AMP + L-Alanine + 2-thiouridine (rxn30978; gapfilling)
H2O + L-Tryptophan => L-Serine + indol (rxn30979; gapfilling)
2 GSH + Arsenate <=> Oxidized glutathione + Arsenite (rxn30980; gapfilling)
H2O + Xanthosine => XAN + Ribose (rxn30981; gapfilling)
H2O + Guanosine => Guanine + Ribose (rxn30982; gapfilling)
H2O + phosphoserine => Phosphate + L-Serine (rxn30983; gapfilling)
H2O + 6 Amylose <=> Maltohexaose (rxn30984; gapfilling)
2 H+ + Glycerone-phosphate + 2 e- <=> DL-Glyceryl 1-phosphate (rxn30986; gapfilling)
dCTP => CTP (rxn30989; gapfilling)
dUTP => UTP (rxn30990; gapfilling)
dATP => ATP (rxn30991; gapfilling)
dGTP => GTP (rxn30992; gapfilling)
NAD + DMAPP => NADH + 1-Hydroxy-2-methyl-2-butenyl 4-diphosphate (rxn30993; gapfilling)
NADP + DMAPP => NADPH + 1-Hydroxy-2-methyl-2-butenyl 4-diphosphate (rxn30994; gapfilling)
NAD + XAN => NADH + Urate (rxn30995; gapfilling)
Phytoene => 4 H+ + 9,9'-Di-cis-zeta-carotene (rxn31005; gapfilling)
NADPH + O2 + Sphinganine => NADP + Phytosphingosine (rxn31014; gapfilling)
NADPH + O2 + Episterol <=> NADP + 5,7,24(28)-Ergostatrienol (rxn31015; gapfilling)
Acetaldehyde => H2O2 + Ethanol (rxn31016; gapfilling)
NADH + O2 + 4,4-Dimethyl-5alpha-cholesta-8-en-3beta-ol => NAD + 4alpha-hydroxymethyl-4beta-methyl-5alpha-cholesta-8-en-3beta-ol (rxn31017; gapfilling)
NADPH + O2 + 4,4-Dimethyl-5alpha-cholesta-8-en-3beta-ol => NADP + 4alpha-hydroxymethyl-4beta-methyl-5alpha-cholesta-8-en-3beta-ol (rxn31018; gapfilling)
NADH + O2 + 4alpha-hydroxymethyl-4beta-methyl-5alpha-cholesta-8-en-3beta-ol <=> NAD + 4alpha-formyl-4beta-methyl-5alpha-cholesta-8-en-3beta-ol (rxn31019; gapfilling)
NADPH + O2 + 4alpha-hydroxymethyl-4beta-methyl-5alpha-cholesta-8-en-3beta-ol <=> NADP + 4alpha-formyl-4beta-methyl-5alpha-cholesta-8-en-3beta-ol (rxn31020; gapfilling)
NADH + O2 + 4alpha-formyl-4beta-methyl-5alpha-cholesta-8-en-3beta-ol => H2O + NAD + 4alpha-carboxy-4beta-methyl-5alpha-cholesta-8-en-3beta-ol (rxn31021; gapfilling)
NADPH + O2 + 4alpha-formyl-4beta-methyl-5alpha-cholesta-8-en-3beta-ol => H2O + NADP + 4alpha-carboxy-4beta-methyl-5alpha-cholesta-8-en-3beta-ol (rxn31022; gapfilling)
NADH + O2 + 4alpha-methyl-cholesta-8-enol => NAD + 4alpha-hydroxymethyl-5alpha-cholesta-8-en-3beta-ol (rxn31023; gapfilling)
NADPH + O2 + 4alpha-methyl-cholesta-8-enol => NADP + 4alpha-hydroxymethyl-5alpha-cholesta-8-en-3beta-ol (rxn31024; gapfilling)
NADH + O2 + 4alpha-hydroxymethyl-5alpha-cholesta-8-en-3beta-ol <=> NAD + 4alpha-formyl-5alpha-cholesta-8-en-3beta-ol (rxn31025; gapfilling)
NADPH + O2 + 4alpha-hydroxymethyl-5alpha-cholesta-8-en-3beta-ol <=> NADP + 4alpha-formyl-5alpha-cholesta-8-en-3beta-ol (rxn31026; gapfilling)
NADH + O2 + 4alpha-formyl-5alpha-cholesta-8-en-3beta-ol => H2O + NAD + 4alpha-carboxy-5alpha-cholesta-8-en-3beta-ol (rxn31027; gapfilling)
NADPH + O2 + 4alpha-formyl-5alpha-cholesta-8-en-3beta-ol => H2O + NADP + 4alpha-carboxy-5alpha-cholesta-8-en-3beta-ol (rxn31028; gapfilling)
NADPH + O2 + Supraene => NADP + Squalene 2,3-oxide (rxn31029; gapfilling)
NAD + Acetaldehyde => NADH + Acetate (rxn31030; gapfilling)
NADPH + O2 + 4,4-dimethyl-14alpha-hydroxymethyl-5alpha-cholesta-8,24-dien-3beta-ol <=> NADP + 4,4-dimethyl-14alpha-formyl-5alpha-cholesta-8,24-dien-3beta-ol (rxn31032; gapfilling)
NADPH + O2 + 4,4-dimethyl-14alpha-formyl-5alpha-cholesta-8,24-dien-3beta-ol => H2O + NADP + Formate + 4,4-Dimethyl-5alpha-cholesta-8,14,24-trien-3beta-ol (rxn31033; gapfilling)
NADH + O2 + 4alpha-hydroxymethyl-4beta-methyl-5alpha-cholesta-8,24-dien-3beta-ol <=> NAD + 4alpha-formyl-4beta-methyl-5alpha-cholesta-8,24-dien-3beta-ol (rxn31036; gapfilling)
NADPH + O2 + 4alpha-hydroxymethyl-4beta-methyl-5alpha-cholesta-8,24-dien-3beta-ol <=> NADP + 4alpha-formyl-4beta-methyl-5alpha-cholesta-8,24-dien-3beta-ol (rxn31037; gapfilling)
NADH + O2 + 4alpha-formyl-4beta-methyl-5alpha-cholesta-8,24-dien-3beta-ol => H2O + NAD + 4alpha-Methylzymosterol-4-carboxylate (rxn31038; gapfilling)
NADPH + O2 + 4alpha-formyl-4beta-methyl-5alpha-cholesta-8,24-dien-3beta-ol => H2O + NADP + 4alpha-Methylzymosterol-4-carboxylate (rxn31039; gapfilling)
NADH + O2 + 4-methylzymosterol => NAD + 4alpha-hydroxymethyl-5alpha-cholesta-8,24-dien-3beta-ol (rxn31040; gapfilling)
NADPH + O2 + 4-methylzymosterol => NADP + 4alpha-hydroxymethyl-5alpha-cholesta-8,24-dien-3beta-ol (rxn31041; gapfilling)
NADH + O2 + 4alpha-hydroxymethyl-5alpha-cholesta-8,24-dien-3beta-ol <=> NAD + 4alpha-formyl-5alpha-cholesta-8,24-dien-3beta-ol (rxn31042; gapfilling)
NADPH + O2 + 4alpha-hydroxymethyl-5alpha-cholesta-8,24-dien-3beta-ol <=> NADP + 4alpha-formyl-5alpha-cholesta-8,24-dien-3beta-ol (rxn31043; gapfilling)
NADH + O2 + 4alpha-formyl-5alpha-cholesta-8,24-dien-3beta-ol => H2O + NAD + 4alpha-carboxy-5alpha-cholesta-8,24-dien-3beta-ol (rxn31044; gapfilling)
NADPH + O2 + 4alpha-formyl-5alpha-cholesta-8,24-dien-3beta-ol => H2O + NADP + 4alpha-carboxy-5alpha-cholesta-8,24-dien-3beta-ol (rxn31045; gapfilling)
NADPH + H+ + 5alpha-Cholesta-7,24-dien-3beta-ol <=> NADP + Zymostenol (rxn31046; gapfilling)
NADH + O2 + Zymostenol <=> NAD + Provitamin D3 (rxn31047; gapfilling)
NADPH + O2 + Zymostenol <=> NADP + Provitamin D3 (rxn31048; gapfilling)
NADPH + O2 + Nicotine <=> H2O + NADP + nicotine N'-oxide (rxn31049; gapfilling)
NAD + 1-Pyrroline-5-carboxylate => NADH + L-Glutamate (rxn31050; gapfilling)
NADP + 1-Pyrroline-5-carboxylate => NADPH + L-Glutamate (rxn31051; gapfilling)
H2O + L-Galactose 1-phosphate => Phosphate + L-Galactose (rxn31053; gapfilling)
2-Biphenylol => beta-D-Fructose 1,6-bisphosphate (rxn31055; gapfilling)
2-Biphenylol => 2 Phosphate + 2-Carboxy-D-arabinitol (rxn31056; gapfilling)
CPDQT-9 => 2-Carboxy-D-arabinitol (rxn31057; gapfilling)
CPDQT-10 => Phosphate + CPDQT-9 (rxn31058; gapfilling)
H2O + UMP => Phosphate + Uridine (rxn31059; gapfilling)
3-demethylubiquinol-9 => O2 + CPDQT-13 (rxn31060; gapfilling)
S-Adenosyl-L-methionine + CPDQT-14 <=> S-Adenosyl-homocysteine + CPDQT-13 (rxn31061; gapfilling)
O2 + CPDQT-15 <=> CPDQT-14 (rxn31062; gapfilling)
S-Adenosyl-L-methionine + 2-nonaprenyl-6-hydroxyphenol => S-Adenosyl-homocysteine + CPDQT-15 (rxn31063; gapfilling)
2-nonaprenyl-6-hydroxyphenol => O2 + CPDQT-17 (rxn31064; gapfilling)
Nonaprenyl-4-hydroxybenzoate => CO2 + CPDQT-17 (rxn31065; gapfilling)
Acetyl-CoA + 2-Oxo-5-methylthiopentanoic acid => CoA + 2-(3'-Methylthio)propylmalate (rxn31068; gapfilling)
Acetyl-CoA + 2-Oxo-6-methylthiohexanoic acid => CoA + 2-(4'-Methylthio)butylmalate (rxn31069; gapfilling)
Acetyl-CoA + 2-Oxo-7-methylthioheptanoic acid => CoA + 2-(5'-Methylthio)pentylmalate (rxn31070; gapfilling)
Acetyl-CoA + 8-Methylthio-2-octanoic acid => CoA + 2-(6'-Methylthio)hexylmalate (rxn31071; gapfilling)
Acetyl-CoA + 9-Methylthio-2-nonanoic acid => CoA + 2-(7'-Methylthio)heptylmalate (rxn31072; gapfilling)
H2O + ATP + L-Methionine => Phosphate + PPi + S-Adenosyl-L-methionine (rxn31073; gapfilling)
S-Formylglutathione => GSH + Formate (rxn31074; gapfilling)
H2O + O2 + Sarcosine => H2O2 + Glycine + Formaldehyde (rxn31075; gapfilling)
H2O + Sedoheptulose 1,7-bisphosphate => Phosphate + Sedoheptulose7-phosphate (rxn31076; gapfilling)
Sulfate + 2 Cytochromes-C-Reduced <=> Sulfite + 2 Cytochromes-C (rxn31078; gapfilling)
NAD + 4-Oxobutanoate => NADH + Succinate (rxn31081; gapfilling)
NADP + 4-Oxobutanoate => NADPH + Succinate (rxn31082; gapfilling)
H2O + 6-Phosphosucrose => Phosphate + Sucrose (rxn31083; gapfilling)
UDP-glucose + D-Fructose <=> UDP + H+ + Sucrose (rxn31084; gapfilling)
H2S + 6 Oxidized-ferredoxins => Sulfite + 6 Reduced-ferredoxins (rxn31085; gapfilling)
ADP + Thiamine phosphate => ATP + Thymidine (rxn31089; gapfilling)
Dihydrofolate + Thiamine phosphate => 5-10-Methylenetetrahydrofolate + dUMP (rxn31090; gapfilling)
H2O + Tiglyl-CoA => 2-methyl-3-hydroxy-butyryl-CoA (rxn31091; gapfilling)
H2O + TRHL => 2 beta-D-Glucose (rxn31094; gapfilling)
H2O + Trehalose 6-phosphate => Phosphate + TRHL (rxn31095; gapfilling)
H2O + L-Tryptophan + Glyceraldehyde3-phosphate => L-Serine + Indoleglycerol phosphate (rxn31096; gapfilling)
H2O + O2 + Urate => H2O2 + 5-Hydroxyisourate (rxn31100; gapfilling)
Urea => CO2 + 2 NH3 (rxn31101; gapfilling)
Ureidoglycolate => CO2 + 2 NH3 + Glyoxalate (rxn31102; gapfilling)
H2O + Uridine => Uracil + Ribose (rxn31103; gapfilling)
Hydroxymethylbilane <=> H2O + UroporphyrinogenIII (rxn31104; gapfilling)
H2O + XMP => Phosphate + Xanthosine (rxn31106; gapfilling)
ATP + D-Lyxulose => ADP + H+ + L-Xylulose 5-phosphate (rxn31107; gapfilling)
Glucose_biomass => alpha-D-Glucose (rxn31108; gapfilling)
Sucrose_biomass => Sucrose (rxn31109; gapfilling)
Cellulose <=> Cellulose_biomass (rxn31110; gapfilling)
D-Xylose_biomass => Xylose (rxn31112; gapfilling)
L-Glutamyl-tRNA-Glu <=> tRNA-Glu + L-Glutamate_biomass (rxn31113; gapfilling)
Gln-tRNA(Gln) <=> tRNA(Gln) + L-Glutamine_biomass (rxn31124; gapfilling)
beta-D-Fructose_biomass => beta-D-Fructose (rxn31136; gapfilling)
Hexadecanoic acid_biomass => Palmitate (rxn31137; gapfilling)
PPi + dATP_biomass => dATP (rxn31138; gapfilling)
PPi + dGTP_biomass => dGTP (rxn31139; gapfilling)
PPi + dCTP_biomass => dCTP (rxn31140; gapfilling)
PPi + dTTP_biomass => TTP (rxn31141; gapfilling)
PPi + GTP_biomass => GTP (rxn31143; gapfilling)
PPi + CTP_biomass => CTP (rxn31144; gapfilling)
PPi + UTP_biomass => UTP (rxn31145; gapfilling)
Riboflavin_biomass => Riboflavin (rxn31147; gapfilling)
Biotin_biomass => BIOT (rxn31148; gapfilling)
Ubiquinone_biomass => Q (rxn31150; gapfilling)
Thiamin => Thiamin_biomass (rxn31151; gapfilling)
Nicotinamide <=> Nicotinamide_biomass (rxn31152; gapfilling)
CoA + Propinol adenylate => AMP + Propionyl-CoA (rxn31220; gapfilling)
O2 + Butyryl-CoA => H2O2 + Crotonyl-CoA (rxn31221; gapfilling)
PPi + Propinol adenylate => ATP + Propionate (rxn31224; gapfilling)
2 Amylose <=> Starch (rxn31229; gapfilling)
H2O + Starch <=> alpha-Maltose (rxn31231; gapfilling)
2-Oxoglutarate + L-Isoleucine <=> L-Glutamate + 3-Methyl-2-oxopentanoate (rxn31232; gapfilling)
H+ + gamma-Carotene + AH2 <=> beta-Carotene + A (rxn31246; gapfilling)
H+ + Lipoamide + 3-Methyl-2-oxopentanoate => CO2 + S-(2-Methylbutanoyl)-dihydrolipoamide (rxn31250; gapfilling)
O2 + Hexanoyl-CoA => H2O2 + (2E)-Hexenoyl-CoA (rxn31260; gapfilling)
R-S-Alanylglycine => Glycine + R-S-Alanine (rxn31267; gapfilling)
1-Phenylethanol <=> 2 H+ + Acetophenone + 2 e- (rxn31281; gapfilling)
UDP-N-acetylglucosamine + Phosphatidylinositol <=> UDP + G00143 (rxn31282; gapfilling)
Dolichyl phosphate + G00146 => Dolichyl phosphate D-mannose + G00145 (rxn31283; gapfilling)
Dolichyl phosphate + G00149 => Dolichyl phosphate D-mannose + G00148 (rxn31284; gapfilling)
GDP + G00003 => GDP-mannose + Chitobiosyldiphosphodolichol (rxn31286; gapfilling)
GDP + G00004 => GDP-mannose + G00003 (rxn31287; gapfilling)
Protein asparagine + G00008 <=> Dolichyl diphosphate + G00009 (rxn31288; gapfilling)
H2O + G00009 => D-Glucose + G00171 (rxn31289; gapfilling)
4 H2O + G00011 => 4 D-Mannose + G00012 (rxn31290; gapfilling)
UDP + G00013 => UDP-N-acetylglucosamine + G00012 (rxn31291; gapfilling)
2 H2O + G00013 => 2 D-Mannose + G00014 (rxn31292; gapfilling)
GDP-L-fucose + G00057 <=> GDP + Type IIIH glycolipid (rxn31295; gapfilling)
GDP + G00074 => GDP-L-fucose + G00073 (rxn31297; gapfilling)
GDP-L-fucose + Monofucosyllactoisooctaosylceramide <=> GDP + G00079 (rxn31299; gapfilling)
GDP + G00006 => GDP-mannose + G10526 (rxn31300; gapfilling)
GDP-L-fucose + G00038 <=> GDP + Type IB glycolipid (rxn31302; gapfilling)
Dolichyl phosphate + G10595 => Dolichyl phosphate D-mannose + G00006 (rxn31303; gapfilling)
Dolichyl phosphate + G10596 => Dolichyl phosphate D-mannose + G10595 (rxn31304; gapfilling)
Dolichyl phosphate + G10598 => Dolichyl beta-D-glucosyl phosphate + G00007 (rxn31306; gapfilling)
Dolichyl phosphate + G10599 => Dolichyl beta-D-glucosyl phosphate + G10598 (rxn31307; gapfilling)
Dolichyl phosphate + G00008 => Dolichyl beta-D-glucosyl phosphate + G10599 (rxn31308; gapfilling)
2-Oxoglutarate + H+ + Isochorismate => CO2 + Pyruvate + (1S,6R)-2-succinyl-6-hydroxy-2,4-cyclohexadiene-1-carboxylate (rxn31310; gapfilling)
2 H2O + Dextrin <=> 2 alpha-D-Glucose (rxn31315; gapfilling)
3 ATP + 2 NADPH + O2 + 2 H+ => 2 H2O + 2 NADP + 3 ADP + 3 Phosphate + 8 hn (rxn31320; gapfilling)
H2O + 1.5 ATP + FAD => 0.5 O2 + 1.5 ADP + 1.5 Phosphate + FADH2 (rxn31331; gapfilling)
hemeO => Heme (rxn31334; gapfilling)
L-Cysteine + C15811 <=> L-Alanine + C15812 (rxn31336; gapfilling)
H2O + G13033 => N-Acetyl-D-chondrosamine + G08421 (rxn31349; gapfilling)
H2O + G06780 => N-Acetyl-D-chondrosamine + G08421 (rxn31350; gapfilling)
2 ATP => 2 ADP + 2 Phosphate + 2 hn (rxn31379; gapfilling)
5 H2O + 5 ATP + 3 Reducedferredoxin => 5 ADP + 5 Phosphate + 5 H+ + 3 Oxidizedferredoxin (rxn31380; gapfilling)
H2O2 + H+ + Cytochrome c2+ => 2 H2O + Cytochrome c3+ (rxn31382; gapfilling)
10 2-Oxoglutarate + 10 L-Glutamine + 20 H+ + 7 Reducedferredoxin <=> 20 L-Glutamate + 7 Oxidizedferredoxin (rxn31383; gapfilling)
O2 + L-Ascorbate + 3 H+ => 2 H2O + Dehydroascorbate (rxn31384; gapfilling)
3 O2 + 8 H+ + 4 Cytochrome c2+ => 6 H2O + 4 Cytochrome c3+ (rxn31385; gapfilling)
NADH + H+ + Ascorbate radical => NAD + L-Ascorbate (rxn31387; gapfilling)
2 H2O + 2 Urea => 2 CO2 + 3 NH3 (rxn31388; gapfilling)
2 H+ + enol-Oxaloacetate <=> Pyruvate + CO (rxn31390; gapfilling)
H2O + Glycine + Cytochrome c3+ => NH3 + Glyoxalate + H+ + Cytochrome c2+ (rxn31395; gapfilling)
H2O2 + Methanol => 2 H2O + Formaldehyde (rxn31397; gapfilling)
Cytochrome c3+ + L-Galactono-1,4-lactone <=> L-Ascorbate + 2 H+ + Cytochrome c2+ (rxn31398; gapfilling)
H2O2 + L-Ascorbate => H2O + 2 H+ + Dehydroascorbate (rxn31399; gapfilling)
Nitrite + Reducedferredoxin => H2O + NH3 + Oxidizedferredoxin (rxn31402; gapfilling)
2 O2 + Glycerol-3-phosphate => H2O2 + Glycerone-phosphate (rxn31405; gapfilling)
Glycerol-3-phosphate + alpha-D-Glucose <=> D-glucose-6-phosphate + Glycerol (rxn31407; gapfilling)
3 H2O + NADP + H2S <=> NADPH + 5 H+ + Sulfite (rxn31408; gapfilling)
H2O + H2S + Oxidizedferredoxin => Sulfite + Reducedferredoxin (rxn31409; gapfilling)
H2O + Melibiose => Galactose + alpha-D-Glucose (rxn31411; gapfilling)
5 NADPH + 3 Oxidizedferredoxin => 5 NADP + 5 H+ + 3 Reducedferredoxin (rxn31414; gapfilling)
2 O2 + 2-Oxoglutarate + L-Proline => CO2 + Succinate + trans-4-Hydroxy-L-proline (rxn31415; gapfilling)
16 Glycerol + 33 Fatty acid <=> 33 H+ + 19 Triglyceride (rxn31418; gapfilling)
2 H+ + 2-isopropyl-3-oxosuccinate <=> 4MOP + CO (rxn31421; gapfilling)
NADPH + 5 H+ + Geranylgeranyl diphosphate => NADP + Phytyl diphosphate (rxn31424; gapfilling)
Cytochrome c3+ + Ubiquinol-6 <=> 2 H+ + Cytochrome c2+ + Q (rxn31429; gapfilling)
2 H2O + 2 ATP + Benzoyl-CoA + AH2 <=> 2 Phosphate + Cyclohexa-1,5-dienecarbonyl-CoA + A (rxn31432; gapfilling)
6 H+ + 5 PRPP + 3 Quinolinate <=> 6 PPi + 13 CO + 3 Nicotinate ribonucleotide (rxn31437; gapfilling)
H2O + Selenide + Oxidizedferredoxin <=> Selenite + Reducedferredoxin (rxn31438; gapfilling)
H2O + O2 + H+ + (S)-Methylmalonate semialdehyde => 2 H2O2 + Methylmalonate (rxn31442; gapfilling)
H+ + L-3-Cyanoalanine + DL-Glutamate => H2O + CO2 + gamma-Glutamyl-3-aminopropiononitrile (rxn31443; gapfilling)
Leucodopachrome <=> CO + DHI (rxn31456; gapfilling)
4 CO2 + 4 3-Oxohexanoyl-[acp] + 15 ACP => 18 H+ + 15 Butyryl-ACP + 4 Malonyl-acyl-carrierprotein- (rxn31460; gapfilling)
O2 + 2-Oxoglutarate + Resivit <=> H2O + CO2 + Succinate + 3 H+ + IdB 1027 (rxn31465; gapfilling)
28 O2 + 28 2-Oxoglutarate + 32 Leucodelphinidin <=> 28 H2O + 28 CO2 + 43 Succinate + 80 H+ + 28 Ephdine (rxn31466; gapfilling)
alpha-Maltose <=> D-Glucose + Amylose (rxn31468; gapfilling)
(S)-1-Phenylethanol <=> 2 H+ + Acetophenone + e- (rxn31471; gapfilling)
DDA <=> CO + DDM (rxn31472; gapfilling)
33 ATP + 26 L-Glutamate + 12 tRNA-Glu <=> 22 PPi + 43 AMP + 6 H+ + 6 L-Glutamyl-tRNA-Glu (rxn31475; gapfilling)
UDP + Glycan => UDP-N-acetylglucosamine + N-Acetyl-D-glucosaminyldiphosphodolichol (rxn31485; gapfilling)
GDP-mannose + Glycan <=> GDP + (GlcNAc)2(Man)1(PP-Dol)1 (rxn31487; gapfilling)
UDP-N-acetylglucosamine + (MurNAc)1(D-Ala-D-Ala-A2pm-gamma-D-Glu-Ala)1(PP-Und)1 <=> UDP + (GlcNAc)1(MurNAc)1(D-Ala-D-Ala-A2pm-gamma-D-Glu-Ala)1(PP-Und)1 (rxn31498; gapfilling)
NADPH + 4 H+ + IdB 1027 <=> NADP + (-)-Epicatechin (rxn31512; gapfilling)
NADPH + 4 H+ + Ephdine <=> NADP + (-)-Epigallocatechin (rxn31513; gapfilling)
S-Adenosyl-L-methionine + CoproporphyrinogenIII => 2 CO2 + L-Methionine + H+ + ProtoporphyrinogenIX + 5'-Deoxyadenosine (rxn31515; gapfilling)
O2 + Choline + Reducedferredoxin => H2O + Betaine aldehyde + Oxidizedferredoxin (rxn31521; gapfilling)
L-Ascorbate + Cytochrome c3+ => Cytochrome c2+ + Dehydroascorbate (rxn31523; gapfilling)
S-Adenosyl-L-methionine + 2 S + Protein N6-(octanoyl)lysine <=> L-Methionine + H+ + 5'-Deoxyadenosine + Protein N6-(lipoyl)lysine (rxn31528; gapfilling)
S-Adenosyl-L-methionine + 2 S + Octanoyl-ACP <=> L-Methionine + H+ + 5'-Deoxyadenosine + Lipoyl-ACP (rxn31529; gapfilling)
2 H+ + Phytoene => 2 Geranylgeranyl diphosphate (rxn31537; gapfilling)
6 H+ + 6 2-Fluorocyclohexadiene-cis,cis-1,2-diol-1-carboxylate <=> 7 Catechol (rxn31543; gapfilling)
NADPH + O2 + L-Tyrosine => H2O + NADP + CO2 + H+ + (Z)-4-Hydroxyphenylacetaldehyde-oxime (rxn31547; gapfilling)
5 H+ + 5 2-C-methyl-D-erythritol2-4-cyclodiphosphate + 2 Reducedferredoxin => 5 H2O + 5 1-Hydroxy-2-methyl-2-butenyl 4-diphosphate + 2 Oxidizedferredoxin (rxn31548; gapfilling)
0.378 L-Glutamate + 0.74 Glycine + 0.624 L-Alanine + 0.38 L-Lysine + 0.417 L-Aspartate + 0.319 L-Arginine + 0.529 L-Serine + 0.372 L-Methionine + 0.272 L-Tryptophan + 0.336 L-Phenylalanine + 0.307 L-Tyrosine + 0.423 L-Leucine + 0.358 L-Histidine + 0.483 L-Proline + 0.474 L-Valine + 0.467 L-Threonine + 0.423 L-Isoleucine + 0.231 L-Cystine <=> Amino acid (rxn31586; gapfilling)
0.146 Sucrose + 0.111 D-Fructose + 0.067 D-Ribose + 0.055 Galactose + 0.055 D-Mannose + 0.086 UDPgalacturonate + 0.278 alpha-D-Glucose + 2.33 Hemicellulose <=> Carbohydrates (rxn31587; gapfilling)
Glycerol + Linoleate => 3 H2O + Glyceroltrilinolate (rxn31588; gapfilling)
Glycerol + Linolenate => 3 H2O + Glyceroltrilinoleate (rxn31589; gapfilling)
Glycerol + Palmitate => 3 H2O + glycerol tripalmitate (rxn31591; gapfilling)
Glycerol + Palmitoleic acid <=> 3 H2O + Glyceroltripalmitoleate (rxn31592; gapfilling)
3 H2O + Glyceroltristearate => Glycerol + ocdca (rxn31593; gapfilling)
Hemicellulose => 0.144 Galactose + 0.3 D-Mannose + 1.248 Xylose + 0.166 Glucuronate + 0.548 D-Arabinose + 0.166 D-Galacturonate + 3.253 alpha-D-Glucose (rxn31594; gapfilling)
lipids => 1.466 Glycerol trioleate + 0.373 glycerol tripalmitate + 1.035 Glyceroltrilinolate + 0.157 Glyceroltrilinoleate + 0.034 Glyceroltripalmitoleate + 0.093 Glyceroltristearate (rxn31596; gapfilling)
5.641 Cl- + 20.461 K+ <=> Materials (rxn31597; gapfilling)
6.799 Protein + 0.781 Amino acid + 0.061 Nucleic_acids <=> Nitrogenous compounds (rxn31598; gapfilling)
Nucleic_acids => 0.246 ATP + 0.239 GTP + 0.259 CTP + 0.258 UTP + 0.254 dATP + 0.246 dGTP + 0.268 dCTP + 0.259 TTP (rxn31599; gapfilling)
Organic_acids => 1.515 Oxaloacetate + 0.676 Glyoxalate + 0.746 L-Malate + 1.562 Citrate + 0.555 Oxalate + 1.724 cis-Aconitate (rxn31600; gapfilling)
1.527 L-Glutamate + 0.044 Glycine + 1.153 L-Alanine + 5.7e-05 L-Lysine + 0.414 L-Aspartate + 0.096 L-Arginine + 0.612 L-Serine + 0.123 L-Methionine + 0.004 L-Tryptophan + 0.313 L-Phenylalanine + 0.244 L-Tyrosine + 1.509 L-Leucine + 0.091 L-Histidine + 0.762 L-Proline + 0.249 L-Valine + 0.175 L-Threonine + 0.464 L-Isoleucine + 0.031 L-Cystine <=> Protein (rxn31601; gapfilling)
C00267_biomass => alpha-D-Glucose (rxn31608; gapfilling)
Gln-tRNA(Gln) <=> tRNA(Gln) + C00064_biomass (rxn31616; gapfilling)
C00089_biomass => Sucrose (rxn31619; gapfilling)
C02336_biomass => beta-D-Fructose (rxn31629; gapfilling)
Cellulose <=> C00760_biomass (rxn31630; gapfilling)
C00249_biomass => Palmitate (rxn31631; gapfilling)
PPi + C00131_biomass => dATP (rxn31632; gapfilling)
PPi + C00286_biomass => dGTP (rxn31633; gapfilling)
PPi + C00458_biomass => dCTP (rxn31634; gapfilling)
PPi + C00459_biomass => TTP (rxn31635; gapfilling)
PPi + C00044_biomass => GTP (rxn31637; gapfilling)
PPi + C00063_biomass => CTP (rxn31638; gapfilling)
PPi + C00075_biomass => UTP (rxn31639; gapfilling)
C00181_biomass => Xylose (rxn31641; gapfilling)
CO2 + Acetaldehyde => ADP + Pyruvate (rxn31646; gapfilling)
H2O + NAD + RCHO => NADH + 2 ADP + Carboxylic acid (rxn31647; gapfilling)
CO2 + RCHO => ADP + 2-Oxo acid (rxn31648; gapfilling)
ATP + D-fructose-6-phosphate => 3 ADP + D-fructose-1,6-bisphosphate (rxn31649; gapfilling)
ATP + D-Fructose => 3 ADP + D-fructose-6-phosphate (rxn31650; gapfilling)
PPi + D-fructose-6-phosphate => ADP + Phosphate + D-fructose-1,6-bisphosphate (rxn31651; gapfilling)
UTP + D-fructose-6-phosphate => ADP + UDP + D-fructose-1,6-bisphosphate (rxn31652; gapfilling)
ITP + D-fructose-6-phosphate => ADP + IDP + D-fructose-1,6-bisphosphate (rxn31653; gapfilling)
ITP + D-Fructose => ADP + D-fructose-6-phosphate + IDP (rxn31654; gapfilling)
H2O + Lecithin => ADP + Phosphocholine + 1,2-Diacyl-sn-glycerol (rxn31655; gapfilling)
CO2 + alpha-Tolualdehyde => ADP + Phenylpyruvate (rxn31656; gapfilling)
NAD + Dihydrolipoamide => NADH + ADP + Lipoamide (rxn31657; gapfilling)
ATP + Sedoheptulose7-phosphate => 3 ADP + Sedoheptulose 1,7-bisphosphate (rxn31658; gapfilling)
Phosphate + C00281 => H2O + Sedoheptulose 1,7-bisphosphate (rxn31659; gapfilling)
H2O + NAD + Dopamine => NADH + O2 + ADP + Tyramine (rxn31661; gapfilling)